TEA1 (SGD:S000005864)
Organism: Saccharomyces cerevisiae S288C
Type: Gene Ontology causal activity model

Annotated activities:
- TEA1 has DNA binding [PMID 8524314]
- TEA1 acts in transcription elongation by RNA polymerase II [PMID 8524314]
- TEA1 has sequence-specific DNA binding [PMID 19111667]
- TEA1 has zinc ion binding [PMID 30358795]
Other statements:
- TEA1 (located in cell cortex of cell tip) [PMID 23673619]